RHEA:28931: 4-oxalomesaconate tautomerase

Enzyme classification: EC 5.3.2.8, 4-oxalomesaconate tautomerase
Equation: (1E)-4-oxobut-1-ene-1,2,4-tricarboxylate = 4-carboxy-2-hydroxy-cis,cis-muconate
Left side:
- (1E)-4-oxobut-1-ene-1,2,4-tricarboxylate: CHEBI:57471; formula C7H3O7, charge -3; SMILES O=C([O-])/C=C(\CC(=O)C(=O)[O-])C(=O)[O-]
Right side:
- 4-carboxy-2-hydroxy-cis,cis-muconate [4-carboxy-2-hydroxy-cis,cis-muconate(3−)]: CHEBI:58142; formula C7H3O7, charge -3; SMILES O=C([O-])/C=C(\C=C(\O)C(=O)[O-])C(=O)[O-]
Reaction SMILES (left to right): O=C([O-])/C=C(\CC(=O)C(=O)[O-])C(=O)[O-]>>O=C([O-])/C=C(\C=C(\O)C(=O)[O-])C(=O)[O-]
Status: approved, chemically balanced.
Cross-references: KEGG R07839; EcoCyc RXN-9983; MetaCyc RXN-9983

Enzymes curated in Swiss-Prot (1 proteins, 1 organisms):
- Pseudomonas putida (strain ATCC 47054 / DSM 6125 / CFBP 8728 / NCIMB 11950 / KT2440): galD, 4-oxalomesaconate tautomerase (Q88JY0; experimental; PMID:21219457)

Literature: PMID:21219457
